Store-operated Ca2+ entry in cardiovascular disease
Role of store-operated Ca2+ entry in cardiovascular disease. Ting Lu, et al. Cell Commun Signal. 2022;20:33. PMC8932232, F1

Illustration of involvement of abnormal SOCE in cardiovascular diseases and possible underlying mechanisms. Upper arrows show activation of pathway. GPV1: glycoprotein V1; ITAM: immunoreceptor tyrosine-based activation motif; 5HTR2A: 5-hydroxytryptamine receptor 2A; PLCβ: phospholipase C beta; NFAT: nuclear factor of activated T cell; ASK1: apoptosis signal-regulating kinase 1; CaMKII: calmodulin kinase II; ERK1/2: extracellular signal-regulated kinase 1/2; IL-1β: interleukin-1beta; TNF-α: tumor necrosis factor-alpha; VSMC: vascular smooth muscle cell; HIF-1α: hypoxia inducible factor 1α; EPC: endothelial progenitor cells; PASMC: pulmonary artery smooth muscle cell

Text mining of the figure suggests these Homo sapiens genes: STIM1, ORAI1, IL13
